Stilbenoid, diarylheptanoid and gingerol biosynthesis (SABIO-RK pathway)

1. S-Adenosyl-L-methionine + Caffeoyl-CoA <-> S-Adenosyl-L-homocysteine + Feruloyl-CoA
   tricin synthase (EC 2.1.1.175): Oryza sativa ROMT-17 (Q7F8T6), ROMT-15 (Q9XGP7)
   caffeoyl-CoA O-methyltransferase (EC 2.1.1.104): Triticum aestivum OMT2 (Q38J50)
2. Caffeoyl-CoA + Quinate <-> Coenzyme A + Chlorogenate
   shikimate O-hydroxycinnamoyltransferase (EC 2.3.1.133): Nicotiana tabacum HST (Q8GSM7)
3. 4-Coumaroyl-CoA + Shikimate <-> Coenzyme A + 4-Coumaroylshikimate
   shikimate O-hydroxycinnamoyltransferase (EC 2.3.1.133): Nicotiana tabacum HST (Q8GSM7)
4. 3 Malonyl-CoA + 4-Coumaroyl-CoA <-> 4 Coenzyme A + 4 CO2 + 3,4',5-Trihydroxystilbene
5. H+ + NADPH + O2 + trans-5-O-(4-Coumaroyl)-D-quinate <-> H2O + NADP+ + trans-5-O-caffeoyl-D-quinate
   Acting on paired donors with incorporation of molecular oxygen (EC 1.14): Arabidopsis thaliana CYP98A3 (O22203)
6. 3 Malonyl-CoA + Cinnamoyl-CoA <-> 4 Coenzyme A + 4 CO2 + Pinosylvin
   pinosylvin synthase (EC 2.3.1.146): Pinus sylvestris
7. H+ + NADPH + O2 + 4-Coumaroylshikimate <-> H2O + NADP+ + 5-O-Caffeoylshikimic acid
   Acting on paired donors with incorporation of molecular oxygen (EC 1.14): Arabidopsis thaliana CYP98A3 (O22203)
8. 3,4',5-Trihydroxystilbene <-> 3,5,3',4'-Tetrahydroxystilbene